PTH, FGF-23, Klotho and Vitamin D as regulators of calcium and phosphorus: Genetics, epigenetics and beyond
PTH, FGF-23, Klotho and Vitamin D as regulators of calcium and phosphorus: Genetics, epigenetics and beyond. Ignacio Portales-Castillo, et al. Front Endocrinol (Lausanne). 2022;13:992666. PMC9558279, F1

Epigenetics of PTH and PTHrP signaling. The parathyroid hormone receptor (PTH1R) mediates the actions of two ligands, PTH and PTHrP, with independent roles in calcium homeostasis and bone developments, respectively. PTH1R main signaling pathway in response to PTH or PTHrP requires activation of the α subunit of the heterotrimeric stimulatory G-protein (Gsα). Gsα is encoded by GNAS, a complex locus that normally undergoes methylation on the maternal side (for normal expression of Gsα). In the proximal tubule, Gsα is almost exclusively derived from the maternal side during adult life. cAMP generation results in phosphaturic action (via downregulation of phosphate transporters Npta and Npt2c) and vitamin D activation. In the developing bone, downstream of Gsα, cAMP production activates PKA and inhibits SIK thereby exerting a control in MEF2c, which results in chondrocyte proliferation. PTH, parathyroid hormone; PTHrP, parathyroid hormone related peptide; PKA, protein kinase A; SIK, salt inducible kinase; HDAC, Histone deacetylase; MEF2, myocyte enhancer factor.

Possible Homo sapiens genes, matched automatically to the figure's text: PTH, GNAS, MEF2C, HDAC4
Possible Mus musculus genes, matched automatically to the figure's text: Pth, Gnas, Mef2c, Hdac4
